S-adenosyl-L-methionine:mRNA (2'-O-methyladenosine-N6-)-methyltransferase
KEGG reaction R03788

Equation:
S-Adenosyl-L-methionine + m7G(5')pppAm-mRNA <=> S-Adenosyl-L-homocysteine + m7G(5')pppm6Am-mRNA

Compounds:
* S-Adenosyl-L-methionine (C00019, C15H22N6O5S)
* S-Adenosyl-L-homocysteine (C00021, C14H20N6O5S)
* m7G(5')pppAm-mRNA (C01972, C27H40N10O23P4R(C5H8O6PR)n)
* m7G(5')pppm6Am-mRNA (C04833, C28H42N10O23P4R(C5H8O6PR)n)

Substrate-product pairs:
* S-Adenosyl-L-methionine / S-Adenosyl-L-homocysteine (RC00003)
* m7G(5')pppAm-mRNA / m7G(5')pppm6Am-mRNA (RC00335)

Enzymes:
* mRNA (2'-O-methyladenosine-N6-)-methyltransferase (EC 2.1.1.62)

Cross-references:
* RHEA: 22747
